A KEGG ortholog group

[Reactions catalysed]
ATP + Deoxycytidine <=> ADP + dCMP (R01666)
ATP + Deoxyadenosine <=> ADP + dAMP (R02089)

[Pathways]
Purine metabolism (map00230)
Pyrimidine metabolism (map00240)
Metabolic pathways (map01100)
Nucleotide metabolism (map01232)

[Functional classification]
Enzymes > 2. Transferases > 2.7  Transferring phosphorus-containing groups > 2.7.1  Phosphotransferases with an alcohol group as acceptor > 2.7.1.74  deoxycytidine kinase
Enzymes > 2. Transferases > 2.7  Transferring phosphorus-containing groups > 2.7.1  Phosphotransferases with an alcohol group as acceptor > 2.7.1.76  2'-deoxyadenosine kinase

The ortholog described above: deoxyadenosine/deoxycytidine kinase
KEGG ortholog K15519
Symbol: dck
EC: 2.7.1.76, 2.7.1.74

[Genes in model organisms]
Bacillus subtilis subsp. subtilis 168: dck

[Cross-references]
COG: COG1428
GO: 0004136 0004137

[References]
Andersen RB and Neuhard J. Deoxynucleoside kinases encoded by the yaaG and yaaF genes of Bacillus subtilis. Substrate specificity and kinetic analysis of deoxyguanosine kinase with UTP as the preferred phosphate donor. J Biol Chem 276:5518-24 (2001) doi:10.1074/jbc.M007918200
